MNXR150701: ATP:alpha-maltose 1-phosphotransferase

Reaction: alpha-maltose (MNXM1106002) + ATP (MNXM3) = H(+) (MNXM1) + ADP (MNXM40333) + alpha-maltose 1-phosphate (MNXM5617)
Mass and charge balanced.
Compounds:
- alpha-maltose (MNXM1106002; chebi:18167), C12H22O11, charge 0, SMILES OC[C@H]1O[C@H](O[C@H]2[C@H](O)[C@@H](O)[C@@H](O)O[C@@H]2CO)[C@H](O)[C@@H](O)[C@@H]1O
- ATP (MNXM3; chebi:30616), C10H12N5O13P3, charge -4, SMILES NC1=NC=NC2=C1N=CN2[C@@H]1O[C@H](COP(=O)([O-])OP(=O)([O-])OP(=O)([O-])[O-])[C@@H](O)[C@H]1O
- H(+) (MNXM1; mnx:PROTON), H, charge 1, SMILES [H+]
- ADP (MNXM40333; chebi:456216), C10H12N5O10P2, charge -3, SMILES NC1=NC=NC2=C1N=CN2[C@@H]1O[C@H](COP(=O)([O-])OP(=O)([O-])[O-])[C@@H](O)[C@H]1O
- alpha-maltose 1-phosphate (MNXM5617; chebi:63576), C12H21O14P, charge -2, SMILES O=P([O-])([O-])O[C@H]1O[C@H](CO)[C@@H](O[C@H]2O[C@H](CO)[C@@H](O)[C@H](O)[C@H]2O)[C@H](O)[C@H]1O
EC numbers: 2.7.1.175 (maltokinase)

The same reaction in each source database:
- MetaCyc RXN-12960: ATP + alpha-maltose => H+ + ADP + alpha-maltose 1-phosphate
- ModelSEED rxn16791 (ATP:alpha-maltose 1-phosphotransferase; R09945; maltokinase): ATP + alpha-Maltose = ADP + H+ + alpha-Maltose 1-phosphate
